Arginine methylation of G3BP1 regulates both Ctnnb1 mRNA and canonical Wnt/Beta-catenin signaling
Arginine methylation of G3BP1 in response to Wnt3a regulates β-catenin mRNA. Rama Kamesh Bikkavilli, et al. J Cell Sci. 2011 Jul 1;124(13):2310-2320. PMC3113675, F7

Arginine methylation of G3BP1 regulates both Ctnnb1 mRNA and canonical Wnt/β-catenin signaling. In the absence of Wnt stimulation (–Wnt3a), the G3BP1of Dvl3-based supermolecular complex (signalsomes) binds and regulates Ctnnb1 mRNA (left). Stimulation of cells by Wnt3a activates PRMT1, which methylates G3BP1, provoking release of Ctnnb1 mRNA as well as release of G3BP1 from the signalsome. Increased Ctnnb1 mRNA provokes increased accumulation of β-catenin and activation of canonical Wnt pathway via Lef/Tcf-sensitive gene transcription.

Text mining of the figure suggests these Homo sapiens genes: WNT3A, G3BP1, DVL3, CTNNB1, PRMT1
